Automatic matches of the figure's words to Homo sapiens gene names (unchecked): PC, MAG, CDS1, PSD2

Caption: Localization of key lipids and enzymes, designated by the genes encoding them, in different cellular compartments in S. cerevisiae. PA serves as precursor to both phospholipids and neutral lipids. PA is found in the ER (purple box), in lipid droplets (orange box), and in mitochondria (green box). In the ER, PA serves as immediate precursor of CDP-DAG, precursor to PI and PS. PS is converted into PE by decarboxylation in the mitochondria or in the endosome compartment (accented yellow box). PC is synthesized by methylation of PE or from DAG and CDP-choline. DAG is derived from dephosphorylation of PA or deacylation of TAG. Acyl-CoA is localized in the cytosol (light yellow box) and serves as fatty acid pool for the synthesis of PA, TAG, and SE. PA is also transported from the ER to the mitochondria, where it generates CDP-DAG and CL. The positions of PA within the metabolic network are boxed, the positions of DAG are circled, and the positions at which inositol and choline enter in the metabolic pathway are boxed. The arrows represent routes of metabolic conversion. The names of the structural genes encoding enzymes catalyzing specific metabolic conversions are shown adjacent to the arrows.
Paper: Interaction between repressor Opi1p and ER membrane protein Scs2p facilitates transit of phosphatidic acid from the ER to mitochondria and is essential for INO1 gene expression in the presence of choline. Maria L. Gaspar, et al. J Biol Chem. 2017 Nov 10;292(45):18713-18728. PMC5683188, F1
Pathway figure: Localization of key lipids and enzymes, designated by the genes encoding them, in different cellular compartments in S
